# JAK1
Organism: Homo sapiens
Identifier: P23458
Protein name: Tyrosine-protein kinase JAK1

Regulation collected from pathway and interaction resources:
- JAK1 (Tyrosine-protein kinase JAK1) activates JAK1 [HINT, HPRD, InnateDB, NetPath, SPIKE, iPTMnet; PMID 15173123, 22591402, 22698084, 23107482, 23642482, 23659214, 24013208, 24042009, 26614408, 26927423, 27827355, 29156136, 30145050, 30981576, 31609613, 32001089, 32297743, 32462873, 8041779, 8790359, 9597132, 10702271, 10707961, 10875931, 10950967, 11127821, 11160325, 12200137, 15284024, 15988755, 7499365, 7973659, 9178903, 9516124, 9774657, 9492017]
- IFNAR1 (Interferon alpha/beta receptor 1) activates JAK1 [Cui2007, DIP, HINT, InnateDB, KEGG, KEGG-MEDICUS, Lit-BM-17, Reactome, Wang; PMID 9334213, 33961781, 8524272, 10022928, 10542297, 10982844, 11694501, 15120645, 15312780, 15449939, 16171819, 16987978, 17351669, 17969444, 18508557, 23331499, 24243840, 29145629, 7526154, 8197134, 8232552, 8605876, 8621447, 8702790, 8943354]
- SOCS1 (Suppressor of cytokine signaling 1) activates (majority of sources) or inhibits JAK1 [ACSN, HINT, HPRD, KEGG, Macrophage, NetPath, SIGNOR, SPIKE, Wang; PMID 11133764, 29674694, 9202126, 10707961, 10950967, 23663276, 10856136, 10201892, 10485906, 12193701, 12223527, 12811837, 18988627, 21469115, 23124025, 23331499, 26192618]
- IFNGR1 (Interferon gamma receptor 1) activates JAK1 [Cui2007, HINT, HPRD, InnateDB, KEGG, KEGG-MEDICUS, Macrophage, Reactome, SIGNOR, Wang; PMID 12133952, 33961781, 7615558, 8232552, 8550631, 8649432, 15864272, 17063185, 12040185, 12438563, 16467876, 23331499, 24243840, 29145629]
- JAK3 (Tyrosine-protein kinase JAK3) activates (majority of sources) or inhibits JAK1 [BioGRID, Cui2007, HINT, HPRD, HPRD-phos, InnateDB, Kinexus, PhosphoPoint, PhosphoSite, SIGNOR, SPIKE, Wang, iPTMnet, phosphoELM; PMID 12207328, 32001089, 12559972, 19901323, 9553136, 15659558, 11641425, 11909529, 20135364, 17259970, 10825200]
- IL2RB (Interleukin-2 receptor subunit beta) activates JAK1 [BioGRID, DIP, HINT, HPRD, InnateDB, KEGG-MEDICUS, NetPath, SIGNOR, SPIKE, Wang; PMID 9553136, 9774657, 7973658, 10373548, 12133952, 7973657, 7973659, 8041779, 8700888, 24737791]
- IL4R (Interleukin-4 receptor subunit alpha) activates JAK1 [Cui2007, HINT, HPRD, InnateDB, KEGG, NetPath, SIGNOR, SPIKE, SignaLink3, Wang; PMID 12133952, 12223527, 33961781, 11127821, 12704343, 23124025, 17312100, 23331499, 7929391]
- IL6ST (Interleukin-6 receptor subunit beta) activates JAK1 [BioGRID, DIP, HINT, HPRD, KEGG, NetPath, SIGNOR, SignaLink3, Wang; PMID 11742534, 21220115, 9388212, 11468294, 7896787, 23663276, 24710148, 12487370, 23331499]
- IL10RA (Interleukin-10 receptor subunit alpha) activates JAK1 [BioGRID, HINT, HPRD, InnateDB, SIGNOR, Wang; PMID 12374810, 10433356, 12133952, 10347215, 26260587, 12974481, 23180781, 23331499]
- IFNAR2 (Interferon alpha/beta receptor 2) activates JAK1 [HINT, HPRD, InnateDB, KEGG-MEDICUS, Macrophage, SPIKE, Wang; PMID 12133952, 16710296, 9334213, 18988627, 23180781, 23331499, 7988557]
- PTPN6 (Tyrosine-protein phosphatase non-receptor type 6) activates (majority of sources) or inhibits JAK1 [Cui2007, HPRD, InnateDB, KEGG, SIGNOR, SPIKE, Wang; PMID 7629131, 9520455, 8524272, 14624462, 23180781, 23331499, 9852037]
- IRS1 (Insulin receptor substrate 1) activates JAK1 [BioGRID, HINT, HPRD, InnateDB, NetPath, SPIKE, Wang; PMID 7499365, 11162588, 9233603, 9492017, 23180781, 23331499]
- PTPN11 (Tyrosine-protein phosphatase non-receptor type 11) inhibits JAK1 [HPRD, InnateDB, NetPath, Wang; PMID 11036942, 12403768, 8995399, 12270932, 8790359, 9794795]
- SOCS3 (Suppressor of cytokine signaling 3) activates or inhibits JAK1 [HINT, HPRD, InnateDB, KEGG-MEDICUS, NetPath, SIGNOR, SPIKE, SignaLink3, Wang; PMID 10373548, 10707961, 16459330, 10950967, 23454976, 23331499]
- IFNLR1 (Interferon lambda receptor 1) activates JAK1 [DIP, HINT, SIGNOR, SignaLink3, Wang; PMID 27133025, 27725180, 33961781, 15120645, 23331499]
- IL21R (Interleukin-21 receptor) activates JAK1 [HINT, HPRD, InnateDB, SIGNOR, Wang; PMID 11016959, 11418623, 12093291, 23180781, 23331499]
- IL7R (Interleukin-7 receptor subunit alpha) activates JAK1 [HPRD, InnateDB, NetPath, SIGNOR, Wang; PMID 15996891, 8647212, 20167604, 20974963, 18445337]
- CSF2RB (Cytokine receptor common subunit beta) activates JAK1 [HPRD, KEGG, NetPath, SPIKE, Wang; PMID 11557047, 15988755, 9516124, 9720754]
- IL2RG (Cytokine receptor common subunit gamma) activates JAK1 [HPRD, KEGG-MEDICUS, NetPath, SPIKE, SignaLink3, Wang; PMID 7973658, 8580378, 23331499, 7721895]
- IL9R (Interleukin-9 receptor) activates JAK1 [HPRD, InnateDB, NetPath, SPIKE, Wang; PMID 8756628, 23180781, 23331499, 9535918]
- PTPN2 (Tyrosine-protein phosphatase non-receptor type 2) inhibits (majority of sources) or activates JAK1 [DEPOD, HPRD, HPRD-phos, KEGG, Macrophage, SIGNOR, SignaLink3, Wang; PMID 11909529, 15588985, 15780598, 23331499]
- TYK2 (Non-receptor tyrosine-protein kinase TYK2) acts on JAK1 [Cellinker, HINT, HPRD, KEGG, Macrophage; PMID 14647450, 7589562, 8702790, 7504784]
- IL20RA (Interleukin-20 receptor subunit alpha) activates JAK1 [SIGNOR, SignaLink3, Wang; PMID 15120645, 12941475, 23331499]
- IL22RA1 (Interleukin-22 receptor subunit alpha-1) activates JAK1 [SIGNOR, SignaLink3, Wang; PMID 15120645, 12941475, 23331499]
- JAK2 (Tyrosine-protein kinase JAK2) activates JAK1 [Cui2007, HINT, Macrophage, Wang; PMID 26175413, 32001089, 7504784]
- OSMR (Oncostatin-M-specific receptor subunit beta) activates JAK1 [HPRD, SignaLink3, Wang; PMID 10586060, 15935618, 23331499]
- PTPRC (Receptor-type tyrosine-protein phosphatase C) activates (majority of sources) or inhibits JAK1 [DEPOD, HPRD, SIGNOR, SignaLink3, Wang; PMID 11201744, 11994288, 23331499]
- STAM2 (Signal transducing adapter molecule 2) activates JAK1 [BioGRID, HPRD, KEGG, SPIKE, Wang; PMID 10899310, 10993906, 16713569]
- CNTFR (Ciliary neurotrophic factor receptor subunit alpha) activates JAK1 [SignaLink3, Wang; PMID 11464862, 23331499]
- CSF3R (Granulocyte colony-stimulating factor receptor) activates JAK1 [HPRD, SignaLink3, Wang; PMID 7512720, 23331499]
- EGFR (Epidermal growth factor receptor) activates JAK1 [Cui2007, InnateDB, KEGG, KEGG-MEDICUS, SPIKE, Wang; PMID 15284024, 8524316]
- GHR (Growth hormone receptor) activates JAK1 [HPRD, SignaLink3, Wang; PMID 10502458, 23331499]
- IFNAR1+IFNAR2 complex activates JAK1 [KEGG-MEDICUS, SIGNOR, SPIKE; PMID 15120645, 16110316]
- IFNB1 (Interferon beta) activates JAK1 [SignaLink3, Wang; PMID 10918594, 23331499]
- IFNGR2 (Interferon gamma receptor 2) activates JAK1 [KEGG-MEDICUS, SignaLink3, Wang; PMID 15120645, 23331499]
- IL10RB (Interleukin-10 receptor subunit beta) activates JAK1 [SignaLink3, Wang; PMID 12974481, 23331499]
- IL20RB (Interleukin-20 receptor subunit beta) activates JAK1 [SignaLink3, Wang; PMID 12941475, 23331499]
- IL31RA (Interleukin-31 receptor subunit alpha) activates JAK1 [SIGNOR, SignaLink3; PMID 18926762, 23331499]
- INSR (Insulin receptor) acts on JAK1 [HPRD, PhosphoPoint; PMID 12456798, 9492017]
- LEPR (Leptin receptor) activates JAK1 [SignaLink3, Wang; PMID 16173077, 23331499]
- LIFR (Leukemia inhibitory factor receptor) activates JAK1 [SignaLink3, Wang; PMID 11294841, 23331499]
- ABL1 (Tyrosine-protein kinase ABL1) acts on JAK1 [HPRD, PhosphoPoint; PMID 12130510]
- BTK (Tyrosine-protein kinase BTK) acts on JAK1 [HPRD, PhosphoPoint; PMID 9178903]
- ERBB2 (Receptor tyrosine-protein kinase erbB-2) activates JAK1 [DOMINO, KEGG, PhosphoPoint, SPIKE, Wang; PMID 16273093]
- FER (Tyrosine-protein kinase Fer) acts on JAK1 [HPRD, PhosphoPoint; PMID 12738762]
- FES (Tyrosine-protein kinase Fes/Fps) acts on JAK1 [HPRD, NetPath, PhosphoPoint, SPIKE, Wang; PMID 11160325]
- IFNGR1+IFNGR2 complex activates JAK1 [SPIKE; PMID 16110316]
- IGF1R (Insulin-like growth factor 1 receptor) activates JAK1 [HPRD, KEGG, PhosphoPoint; PMID 9492017]
- IL10RA+IL10RB complex activates JAK1 [KEGG-MEDICUS, SPIKE; PMID 11591769]
- IL15RA (Interleukin-15 receptor subunit alpha) activates JAK1 [SIGNOR, Wang; PMID 30029643]
- IL3RA (Interleukin-3 receptor subunit alpha) activates JAK1 [HPRD, NetPath, SPIKE, Wang; PMID 15988755]
- IL5RA (Interleukin-5 receptor subunit alpha) activates JAK1 [HPRD, NetPath, SPIKE, Wang; PMID 9516124]
- IL6R (Interleukin-6 receptor subunit alpha) activates JAK1 [Cui2007, DOMINO, KEGG, SPIKE, Wang; PMID 11557047]
- IL6R+IL6ST complex activates JAK1 [SPIKE; PMID 17312100]
- ISG15 (Ubiquitin-like protein ISG15) activates JAK1 [SPIKE; PMID 14668806]
- LCK (Tyrosine-protein kinase Lck) inhibits JAK1 [NetworKIN, Wang; PMID 17570479]
- MIR17HG (Putative microRNA 17 host gene protein) inhibits JAK1 [SPIKE; PMID 20299512]
- PDGFRA (Platelet-derived growth factor receptor alpha) activates JAK1 [Cui2007, HPRD, KEGG, Wang; PMID 11468294]
- PRKCZ (Protein kinase C zeta type) activates JAK1 [HPRD, NetPath, PhosphoPoint, SPIKE, Wang; PMID 15526032]
- STAM (Signal transducing adapter molecule 1) activates JAK1 [HPRD, Wang; PMID 9133424]
- Signalling regulators without a cited paper, each activates JAK1: ACVRL1, ALK, AVP, AXL, FGFR3, KDR, MET [KEGG]; AGTR1, SRC [Cui2007, Wang]; CRLF2, CSF2, CSF2RA, EGF, EPOR, IL11RA, IL12RB1, IL12RB2, IL13RA2, IL22RA2, IL23R, LEP, LIF, MPL, OSM, PDGFA, PDGFB, PDGFC, PRL, PRLR, RHOA, TP73 [Wang]; IL2RA [KEGG, Wang]
- Signalling regulators without a cited paper, each inhibits JAK1: AMBP, HRC [KEGG]; CBL, CBLB, CBLC, PTPRE, SOCS2, SOCS5, VIP [Wang]; CISH, PTPRU [Cui2007, Wang]; SOCS4, SOCS7 [KEGG, Wang]
- Signalling regulators without a cited paper, each acts on JAK1: PRKAA1 [PhosphoSite]
- AR (Androgen receptor) regulates transcription of JAK1 [HTRIdb; PMID 20610535]
- BRCA1 (Breast cancer type 1 susceptibility protein) induces transcription of JAK1 [TRRUST; PMID 11163768]
- FOXO3 (Forkhead box protein O3) induces transcription of JAK1 [ARACNe-GTEx, TFactS, DoRothEA confidence A; PMID 12351634]
- FOXP3 (Forkhead box protein P3) regulates transcription of JAK1 [HTRIdb; PMID 20554955]
- hsa-miR-17-5p targets the mRNA of JAK1 [miRTarBase; PMID 20299512, 32683798]
- hsa-miR-106b targets the mRNA of JAK1 [miRTarBase; PMID 25307786]
- hsa-miR-107 targets the mRNA of JAK1 [miRTarBase; PMID 24429361]
- hsa-miR-126 targets the mRNA of JAK1 [miRTarBase; PMID 32554852]
- hsa-miR-22-3p targets the mRNA of JAK1 [miRTarBase; PMID 37824732]
- hsa-miR-30a-5p targets the mRNA of JAK1 [miRTarBase; PMID 38891028]
- hsa-miR-30c targets the mRNA of JAK1 [miRTarBase; PMID 26826240]
- hsa-miR-373-3p targets the mRNA of JAK1 [miRTarBase; PMID 25589644]
- 58557659 inhibits JAK1 [SIGNOR; PMID 33240390]
- Small molecules without a cited paper, each acts on JAK1: 25126798 [CancerDrugsDB]
- Phosphorylation at Ser515 by PRKAA1 [PhosphoSite]
- Phosphorylation at Ser518 by PRKAA1 [PhosphoSite]
- Dephosphorylation at Tyr1034 by PTPN2 [HPRD, SIGNOR; PMID 11909529, 15588985]; PTPRC [SIGNOR; PMID 11201744]
- Phosphorylation at Tyr1034 by JAK3 [HPRD, KEA, PhosphoSite, SIGNOR, phosphoELM; PMID 12559972, 19901323]; PTPN2 [SIGNOR; PMID 11909529]; PTPRC [SIGNOR; PMID 11201744]
- Dephosphorylation at Tyr1035 by PTPN2 [HPRD, SIGNOR; PMID 11909529, 15588985]; PTPRC [SIGNOR; PMID 11201744]
- Phosphorylation at Tyr1035 by JAK3 [HPRD, KEA, PhosphoSite, SIGNOR, phosphoELM; PMID 12559972, 19901323]; PTPN2 [SIGNOR; PMID 11909529]; PTPRC [SIGNOR; PMID 11201744]

Intercellular roles and location: adhesion, cell adhesion, intracellular, intracellular intercellular related, plasma membrane, receptor
SIGNOR pathways: IL6 Signaling; LIF in PDAC; Multiple sclerosis; SARS-CoV CYTOKINE STORM; iCAF signaling in PDAC
NetPath pathways: Epidermal growth factor receptor (EGFR); Interleukin-11 (IL-11); Interleukin-2 (IL-2); Interleukin-3 (IL-3); Interleukin-4 (IL-4); Interleukin-5 (IL-5); Interleukin-6 (IL-6); Interleukin-7 (IL-7); Interleukin-9 (IL-9); Leptin; Oncostatin-M (OSM); Prolactin; Receptor activator of nuclear factor kappa-B ligand (RANKL); Thymic stromal lymphopoietin (TSLP); Thyroid-stimulating hormone (TSH); Tumor necrosis factor (TNF) alpha
SignaLink pathways: JAK/STAT; Receptor tyrosine kinase